Pantothenate and CoA Biosynthesis in Thermotoga maritima MSB8
Subsystem of OptFlux repository model iTZ479, a genome-scale metabolic model of Thermotoga maritima MSB8. It holds 1 reaction and 1 gene.

- apoprotein + CoA => acyl carrier protein + H+ + Adenosine 3',5'-bisphosphate in the cytoplasm. acyl-carrier protein synthase (EC 2.7.8.7), encoded by TM_0692.